# The Putative Spirochaete Outer Membrane Omp-like Porin (Sp-Omp) Family (TC 9.B.184)

Transporter Classification Database family. Class 9: Incompletely Characterized Transport Systems; subclass 9.B: Putative transport proteins.

When the T. pallidum Nichols strain genome was initially annotated, the TP0126 open reading frame was predicted to include a poly-G tract, and did not appear to have a predicted signal sequence that might suggest the possibility of its being an OMP. Giacani et al. 2015 showed that the initial annotation was incorrect, that this poly-G is instead located within the TP0126 promoter, and that it varies in length in vivo during experimental syphilis. They further showed that TP0126 transcription is affected by changes in the poly-G length consistent with regulation by phase variation. In silico analysis of the TP0126 open reading frame based on the experimentally identified transcriptional start site shortened this hypothetical protein by 69 amino acids, revealed a predicted cleavable signal peptide, and suggested structural homology with the OmpW family of porins. Circu Circuchroism of recombinant TP0126 supported structural homology to OmpW. Together with the evidence that TP0126 is fully conserved among T. pallidum subspecies and strains, these data suggest an important role for TP0126 in T. pallidum biology and syphilis pathogenesis.